MNXR121803: reaction in the MetaNetX namespace

Reaction: 3-indoleglyoxylic acid + H2O2 = (2R)-2-hydroxy-2-(indol-3-yl)acetate + H(+) + O2
Mass and charge balanced.
EC numbers: 1.1.3.M5

The same reaction in each source database:
- MetaCyc RXN-5441: (2R)-2-hydroxy-2-(indol-3-yl)acetate + dioxygen => 2-(indol-3-yl)-2-oxoacetate + hydrogen peroxide
